Metabolic Regulation of Mitochondrial Protein Biogenesis from a Neuronal Perspective
Metabolic Regulation of Mitochondrial Protein Biogenesis from a Neuronal Perspective. Jara Tabitha Hees, et al. Biomolecules. 2022 Nov;12(11):1595. PMC9687362, F1

Regulation of mitochondrial biogenesis at the transcriptional and translational level. At the transcriptional level, the PGC-1α-NRF-1/2-TFAM pathway is the master regulator of mitochondrial biogenesis. Increased AMP/ATP ratio, NAD+/NADH ratio and Ca2+ levels, which are part of mitochondrial feedback mechanisms within the cell, result in activation of AMPK, PKA, SIRT1 and CaMK that in turn lead to PGC-1α stimulation. Once activated, PGC-1α promotes transcription of nuclear-encoded mitochondrial genes via NRF-1/2 and transcription of mitochondrial-encoded genes via expression of TFAM. At the translational level, the insulin-induced PI3K/AKT/mTORC1 pathway plays a major role in mitochondrial biogenesis. Via activation of eIF4E, mTORC1 increases the translation of nuclear-encoded mitochondrial proteins, which are imported into mitochondria. AKT, however, also has an effect on transcription via inhibition of FOXO1 and consequent activation of PGC-1α. Furthermore, AMPK is also a substrate of AKT, which is inhibited by AKT-induced phosphorylation. Finally, AMPK and mTORC1 can inhibit each other by direct phosphorylation.

Possible Homo sapiens genes, matched automatically to the figure's text: AIMP2, APRT, MFAP1, ATP8A2, CAMK4, CAMK2G, CAMK1, CAMK1D, CAMK1G, CAMK2A, CAMK2B, CAMK2D, PRKAR1A, PRKAR1B, PRKAR2A, PRKAR2B, PRKACA, PRKACB, PRKACG, CRK, MAPK14, MAPK1, GRAP2, AHSA1, POLDIP2, MAPK11, MAPK12, MAPK13, MAPK3, MAPK8, MAPK9, MAPK10, SIRT1, FOXO1, CREB1, CREB3, CREB5, CREB3L1, CREB3L2, CREB3L3, CREB3L4, CREM, ATF1, ATF2, PIK3CA, PIK3CB, PIK3CD, PIK3CG, PIK3R3, PIK3R4, PIK3R5, PIK3R6, PIK3R1, PIK3R2, AKT1, AKT2, AKT3, NFE2L2, NFE2L1
